Neuronal nicotinic acetylcholine receptor complex, alpha3-alpha5-beta4
Organism: Rattus norvegicus
Complex Portal accession: CPX-208
Also called: neuronal nicotinic acetylcholine-gated receptor-channel complex; neuronal nicotinic cholinergic receptor complex; neuronal acetylcholine receptor; alpha3-beta4; neuronal nicotinic acetylcholine-gated ion channel complex; neuronal nicotinic acetylcholine-gated cation channel complex; neuronal nicotinic acetylcholine-gated receptor complex; ionotropic acetylcholine receptor complex
Assembly: Heteropentamer

A ligand-gated ion channel receptor complex that is sensitive to endogenous achetylcholine and exogenous nicotinic agents. Ligand binding causes a conformational change of the receptor resulting in the formation of a pore that is permeable to Na+ and/or Ca2+ (inward) and K+ (outward) thereby depolarising the neuron. Mediates fast, short-lived, predominantly post-synaptic (PMID:8461135) transmission of neurotransmitters. alpha5 subunit increases burst duration and rate of desensitization compared to alpha3-beta2 variant. Mainly found in autonomic or ciliary ganglia (and chick retina). Upregulated by pro-inflammatory cytokines, like TNF-alpha.

Properties: Pentamer with stoichiometryof 2x alpha3-2x beta4-1x alpha5. The alpha subunit always supplies the ‘plus’-side of the ligand binding interface and determines ligand affinity whilst any subunit can supply the ‘minus’-binding side which determines ligand selectivity. At least two ligand binding sides are present. The alpha5 subunit can only occupy the 5th position and does not contribute to the ligand binding interfaces. Each subunit has four transmembrane domains and the transmembrane domains 2 line the channel influencing channel conductance and ion selectivity. Signal sequences guide cotranslational assembly in the ER membrane. Palmitoylation of cysteine residues during assembly influence cell-specific expression on the plasma membrane. N-linked, NH2-terminal glycosylation is required for insertion into the plasma membrane. Phosphorylation of the cytoplasmic loop regulates assembly, expression and function. MW ~290 kD for pentamer.

Gene Ontology: acetylcholine-gated cation channel activity (GO:0022848); membrane depolarization (GO:0051899); nicotinic acetylcholine-gated receptor-channel complex (GO:0005892); acetylcholine binding (GO:0042166)

Components:
Chrna3 processed chain (Neuronal acetylcholine receptor subunit alpha-3, UniProt P04757-PRO_0000000348), 2 copies
Chrnb4 processed chain (Neuronal acetylcholine receptor subunit beta-4, UniProt P12392-PRO_0000000391), 2 copies
Chrna5 processed chain (Neuronal acetylcholine receptor subunit alpha-5, UniProt P20420-PRO_0000000358), 1 copy

Ligands: acetylcholine (CHEBI:15355); nicotine (CHEBI:18723)
Evidence: biological system reconstruction evidence based on orthology evidence used in manual assertion (ECO:0005544)
References: PMID 8663494, PMID 10353988, PMID 25460185, PMID 7876208, PMID 19481063, PMID 19126755